Reaction catalysed:
- H2 + A = AH2
Rhea reactions: H2 + A = AH2 (RHEA:12116)
Cofactors recorded on its proteins: [4Fe-4S] cluster (18), Ni(2+) (17), [3Fe-4S] cluster (17), Fe cation (2)

Swiss-Prot proteins (35 in 16 organisms):
- Afipia carboxidovorans (strain ATCC 49405 / DSM 1227 / KCTC 32145 / OM5) (Oligotropha carboxidovorans): hoxL (O33406), hoxS (O33405)
- Alcaligenes hydrogenophilus: hupL (P33374), hupS (P33375)
- Azotobacter chroococcum mcd 1: hupL (P18191), hupA (P18190)
- Azotobacter vinelandii: hoxG (P21949), hoxK (P21950)
- Bradyrhizobium diazoefficiens (strain JCM 10833 / BCRC 13528 / IAM 13628 / NBRC 14792 / USDA 110): hupB (P12636), hupA (P12635)
- Citrobacter freundii: hyaB (Q46046), hyaA (Q46045)
- Cupriavidus necator (strain ATCC 17699 / DSM 428 / KCTC 22496 / NCIMB 10442 / H16 / Stanier 337) (Ralstonia eutropha): hoxG (P31891), hoxK (P31892)
- Desulfomicrobium baculatum (Desulfovibrio baculatus): P13065, P13063
- Desulfomicrobium norvegicum (strain DSM 1741 / NCIMB 8310) (Desulfovibrio baculatus (strain Norway 4)) (Desulfovibrio desulfuricans (strain Norway 4)): P13066, P13064
- Escherichia coli (strain K12): hyaB (P0ACD8), hybC (P0ACE0), hyaA (P69739), hybO (P69741)
- Escherichia coli O157:H7: hybC (P0ACE1), hybO (P69743)
- Escherichia coli O6:H1 (strain CFT073 / ATCC 700928 / UPEC): hyaA (P69740), hybO (P69742)
- Rhizobium leguminosarum bv. viciae: hupB (P18636), hupA (P18637)
- Rhodobacter capsulatus (Rhodopseudomonas capsulata): hupB (P15284), hupA (P15283)
- Rubrivivax gelatinosus (Rhodocyclus gelatinosus) (Rhodopseudomonas gelatinosa): hupB (P17632), hupA (P17633)
- Shigella flexneri: hyaB (P0ACD9), hybC (P0ACE2), hyaA (Q83RW9)

This is EC 1.12.99.6, hydrogenase (acceptor).
Other names: H2 producing hydrogenase; hydrogenlyase; hydrogen-lyase; uptake hydrogenase
Class: Oxidoreductases (EC 1.-.-.-) > Acting on hydrogen as donors (EC 1.12.-.-) > With other acceptors (EC 1.12.99.-)
Comments:
- Uses molecular hydrogen for the reduction of a variety of substances.
